(3R)-hydroxyhexadecanoyl-CoA + NAD(+) = 3-oxohexadecanoyl-CoA + NADH + H(+)
Rhea reaction RHEA:40243

Left side:
- (3R)-hydroxyhexadecanoyl-CoA [(R)-3-hydroxypalmitoyl-CoA(4−)]: CHEBI:74278; formula C37H62N7O18P3S, charge -4; SMILES CCCCCCCCCCCCC[C@@H](O)CC(=O)SCCNC(=O)CCNC(=O)[C@H](O)C(C)(C)COP(=O)([O-])OP(=O)([O-])OC[C@H]1O[C@@H](n2cnc3c(N)ncnc32)[C@H](O)[C@@H]1OP(=O)([O-])[O-]
- NAD(+) [NAD(1−)]: CHEBI:57540; formula C21H26N7O14P2, charge -1; SMILES NC(=O)c1ccc[n+]([C@@H]2O[C@H](COP(=O)([O-])OP(=O)([O-])OC[C@H]3O[C@@H](n4cnc5c(N)ncnc54)[C@H](O)[C@@H]3O)[C@@H](O)[C@H]2O)c1
Right side:
- 3-oxohexadecanoyl-CoA [3-oxopalmitoyl-CoA(4−)]: CHEBI:57349; formula C37H60N7O18P3S, charge -4; SMILES CCCCCCCCCCCCCC(=O)CC(=O)SCCNC(=O)CCNC(=O)[C@H](O)C(C)(C)COP(=O)([O-])OP(=O)([O-])OC[C@H]1O[C@@H](n2cnc3c(N)ncnc32)[C@H](O)[C@@H]1OP(=O)([O-])[O-]
- NADH [NADH(2−)]: CHEBI:57945; formula C21H27N7O14P2, charge -2; SMILES NC(=O)C1=CN([C@@H]2O[C@H](COP(=O)([O-])OP(=O)([O-])OC[C@H]3O[C@@H](n4cnc5c(N)ncnc54)[C@H](O)[C@@H]3O)[C@@H](O)[C@H]2O)C=CC1
- H(+) [hydron]: CHEBI:15378; formula H, charge 1; SMILES [H+]
Reaction SMILES (left to right): CCCCCCCCCCCCC[C@@H](O)CC(=O)SCCNC(=O)CCNC(=O)[C@H](O)C(C)(C)COP(=O)([O-])OP(=O)([O-])OC[C@H]1O[C@@H](N2C=NC3=C2N=CN=C3N)[C@H](O)[C@@H]1OP(=O)([O-])[O-].NC(=O)C1=CC=C[N+]([C@@H]2O[C@H](COP(=O)([O-])OP(=O)([O-])OC[C@H]3O[C@@H](N4C=NC5=C4N=CN=C5N)[C@H](O)[C@@H]3O)[C@@H](O)[C@H]2O)=C1>>CCCCCCCCCCCCCC(=O)CC(=O)SCCNC(=O)CCNC(=O)[C@H](O)C(C)(C)COP(=O)([O-])OP(=O)([O-])OC[C@H]1O[C@@H](N2C=NC3=C2N=CN=C3N)[C@H](O)[C@@H]1OP(=O)([O-])[O-].NC(=O)C1=CN([C@@H]2O[C@H](COP(=O)([O-])OP(=O)([O-])OC[C@H]3O[C@@H](N4C=NC5=C4N=CN=C5N)[C@H](O)[C@@H]3O)[C@@H](O)[C@H]2O)C=CC1.[H+]
Status: approved, chemically balanced.
Gene Ontology function: GO:0106386 (3R)-3-hydroxyacyl-CoA dehydrogenase (NAD+) activity
Specific form of: a long-chain (3R)-hydroxyacyl-CoA + NAD(+) = a long-chain 3-oxo-fatty acyl-CoA + NADH + H(+) (RHEA:78935)

Enzymes curated in Swiss-Prot (3 proteins, 3 organisms):
- Homo sapiens (Human): HSD17B4, Peroxisomal multifunctional enzyme type 2 (P51659; physiological direction left-to-right; experimental; PMID:15060085)
- Mus musculus (Mouse): Hsd17b4, Peroxisomal multifunctional enzyme type 2 (P51660; physiological direction left-to-right; by similarity)
- Rattus norvegicus (Rat): Hsd17b4, Peroxisomal multifunctional enzyme type 2 (P97852; physiological direction left-to-right; by similarity)

Literature: PMID:15060085
